Lao1 (MGI:MGI:2140628)
Organism: Mus musculus
Type: Gene Ontology causal activity model

Annotated activities:
- Lao1 has L-amino-acid oxidase activity [direct assay: PMID 11907037]
- Lao1 acts causally upstream of or within amino acid catabolic process [direct assay: PMID 11907037]
Other statements:
- Lao1 (located in extracellular region) [direct assay: PMID 11907037]